Synthesis Pathway of dGPX4 adapted from reference
PROTACs in cancer therapy: targeted degradation of GPX4, PARP and epigenetic regulators. Sunny Periyasamy, et al. J Enzyme Inhib Med Chem. 2026 Mar 26;41(1). PMC13084866, S9

Synthesis Pathway of dGPX4 adapted from reference.121
